L-methionine biosynthesis via salvage pathway in Escherichia coli O9:H4 (strain HS)

Class: Amino-acid biosynthesis

Sub-pathway: S-methyl-5-thio-alpha-D-ribose 1-phosphate from S-methyl-5'-thioadenosine (hydrolase route)
Step 1 of 2: 5'-methylthioadenosine/S-adenosylhomocysteine nucleosidase, gene mtnN (EcHS_A0163), UniProt A7ZWA7, EC 3.2.2.9
  S-adenosyl-L-homocysteine + H2O = S-(5-deoxy-D-ribos-5-yl)-L-homocysteine + adenine [RHEA:17805]
  S-methyl-5'-thioadenosine + H2O = 5-(methylsulfanyl)-D-ribose + adenine [RHEA:13617]
  5'-deoxyadenosine + H2O => 5-deoxy-D-ribose + adenine [RHEA:29859]
  Function: Catalyzes the irreversible cleavage of the glycosidic bond in both 5'-methylthioadenosine (MTA) and S-adenosylhomocysteine (SAH/AdoHcy) to adenine and the corresponding thioribose, 5'-methylthioribose and S-ribosylhomocysteine, respectively. Also cleaves 5'-deoxyadenosine, a toxic by-product of radical S-adenosylmethionine (SAM) enzymes, into 5-deoxyribose and adenine. Thus, is required for in vivo function of the radical SAM enzymes biotin synthase and lipoic acid synthase, that are inhibited by 5'-deoxyadenosine accumulation.
  Evidence for the pathway: by sequence model
